Regulated entity: SCN10A
Type: protein
Organism: Homo sapiens
Identifier: Q9Y5Y9
Protein name: Sodium channel protein type 10 subunit alpha

Curated causal relations that act on it:
1. TNF (Tumor necrosis factor) up-regulates the activity of SCN10A (indirect).
  Evidence (PMID 26112872; Mus musculus, cerebral cortical neuron): TNF-α increases Na(+) currents by accelerating the channel activation as well as increasing the expression of VGSCs in a mechanism dependent upon NF-κB and p38 MAPK signal pathways in CNS neurons. TNF-α increased Na(+) currents by accelerating the activation of VGSCs. The threshold for action potential (AP) was decreased and firing rate were increased. VGSCs were up-regulated at both the mRNA and protein levels.
2. TNF (Tumor necrosis factor) increases the expression of SCN10A by transcriptional regulation (indirect).
  Evidence (PMID 26112872; Mus musculus, cerebral cortical neuron): TNF-α increases Na(+) currents by accelerating the channel activation as well as increasing the expression of VGSCs in a mechanism dependent upon NF-κB and p38 MAPK signal pathways in CNS neurons. TNF-α increased Na(+) currents by accelerating the activation of VGSCs. The threshold for action potential (AP) was decreased and firing rate were increased. VGSCs were up-regulated at both the mRNA and protein levels.
3. FGF11 (Fibroblast growth factor 11) down-regulates the activity of SCN10A by binding.
  Evidence (PMID 20679355; Homo sapiens, neuron): Sodium channel fast inactivation is modulated by alpha subunit interaction with a family of cytoplasmic proteins termed fibroblast growth factor homologous factors (FHFs). In this paper, we report that all A-type FHFs exert rapid onset long-term inactivation on Nav1.6 and other sodium channels.
4. FGF12 (Fibroblast growth factor 12) down-regulates the activity of SCN10A by binding.
  Evidence (PMID 20679355; Homo sapiens, neuron): Sodium channel fast inactivation is modulated by alpha subunit interaction with a family of cytoplasmic proteins termed fibroblast growth factor homologous factors (FHFs). In this paper, we report that all A-type FHFs exert rapid onset long-term inactivation on Nav1.6 and other sodium channels.
5. FGF13 (Fibroblast growth factor 13) down-regulates the activity of SCN10A by binding.
  Evidence (PMID 20679355; Homo sapiens, neuron): Sodium channel fast inactivation is modulated by alpha subunit interaction with a family of cytoplasmic proteins termed fibroblast growth factor homologous factors (FHFs). In this paper, we report that all A-type FHFs exert rapid onset long-term inactivation on Nav1.6 and other sodium channels.
6. FGF14 (Fibroblast growth factor 14) down-regulates the activity of SCN10A by binding.
  Evidence (PMID 20679355; Homo sapiens, neuron): Sodium channel fast inactivation is modulated by alpha subunit interaction with a family of cytoplasmic proteins termed fibroblast growth factor homologous factors (FHFs). In this paper, we report that all A-type FHFs exert rapid onset long-term inactivation on Nav1.6 and other sodium channels.
7. ESR1 (Estrogen receptor) represses the expression of SCN10A by transcriptional regulation (indirect).
  Evidence (PMID 22169964; Mus musculus, neuron, spinal ganglion): 17β-Estradiol regulates the gene expression of voltage-gated sodium channels. . In this study, we investigate the mRNA expressions of Nav channel subtypes mediated differentially by the ERs in the DRGs of wild-type (WT) and estrogen receptor knockout (αERKO and βERKO) mice. In the present study, by means of quantitative real-time PCR, we found that the expressions of Nav1.1, Nav1.7, Nav1.8, and Nav1.9 subtypes were elevated in αERKO and βERKO mice
8. ESR2 (Estrogen receptor beta) represses the expression of SCN10A by transcriptional regulation (indirect).
  Evidence (PMID 22169964; Mus musculus, neuron, spinal ganglion): 17β-Estradiol regulates the gene expression of voltage-gated sodium channels. . In this study, we investigate the mRNA expressions of Nav channel subtypes mediated differentially by the ERs in the DRGs of wild-type (WT) and estrogen receptor knockout (αERKO and βERKO) mice. In the present study, by means of quantitative real-time PCR, we found that the expressions of Nav1.1, Nav1.7, Nav1.8, and Nav1.9 subtypes were elevated in αERKO and βERKO mice
9. IL10 (Interleukin-10) represses the expression of SCN10A by transcriptional regulation (indirect).
  Evidence (PMID 23357618; Rattus norvegicus, neuron, spinal ganglion): Interleukin-10 down-regulates voltage gated sodium channels in rat dorsal root ganglion neurons. Consistent with the electrophysiological results, real-time PCR and western blot revealed that IL-10 (200 pg/ml) down-regulated VGSCs in both mRNA and protein levels and reversed the up-regulation of VGSCs by TNF-α.
10. NEDD4L (E3 ubiquitin-protein ligase NEDD4-like) destabilizes SCN10A by ubiquitination.
  Evidence (PMID 23778145; Mus musculus, neuron): The control of Nav density at the cell membrane is crucial to ensuring normal neuronal excitability. Navs are subject to posttranslational modifications that may influence their cell membrane availability. Ubiquitylation is a key process that orchestrates the internalization and subsequent degradation or recycling of Navs. This is accomplished by ubiquitin protein ligases, such as NEDD4-2 (neuronal precursor cell expressed developmentally downregulated-4 type 2).